# brimonidine (UK14304)
Type: synthetic organic, approved drug

Targets:
1. α2A-adrenoceptor [ADRA2A] (agonist; pIC50 8.9; human; PMID 36101495)
2. α2A-adrenoceptor [ADRA2A] (agonist, full agonist; pKi 6.4-8.7; human; PMID 9824686, 9605427, 9760042, 9227000, 36101495)
3. α2B-adrenoceptor [ADRA2B] (agonist; pIC50 8.4; human; PMID 36101495)
4. α2B-adrenoceptor [ADRA2B] (agonist, partial agonist; pKi 5.5-8.3; human; PMID 9824686, 9605427, 9760042, 36101495)
5. α2C-adrenoceptor [ADRA2C] (agonist; pKi 5.7-7.6; human; PMID 9824686, 9605427, 9760042, 9227000, 36101495)
6. α2C-adrenoceptor [ADRA2C] (agonist; pIC50 8.0-8.5; human; PMID 36101495, 25080296)